MNXR145185: ferroheme o:acceptor C-81-oxidoreductase (heme a-forming)

Reaction: 2 Reduced acceptor + Heme A = Fe(II)-heme o + 2 Acceptor + H2O
Not balanced or not checked.
Compounds:
- Reduced acceptor (MNXM1102419; keggC:C00030)
- Heme A (MNXM737850; keggC:C15670), C49H56FeN4O6, charge 0, SMILES C=CC1=C(C)/C2=C/C3=C(C(O)CC/C=C(\C)CC/C=C(\C)CCC=C(C)C)C(C)=C4/C=C5\N=C(/C=C6C(/CCC(=O)O)=C(C)/C(=C/C1=N2)N/6[Fe]N43)C(CCC(=O)O)=C5C=O
- Fe(II)-heme o (MNXM1107744; chebi:60530), C49H56FeN4O5, charge -2, SMILES C=CC1=C(C)C2=[N+]3C1=CC1=C(C)C(CCC(=O)[O-])=C4C=C5C(CCC(=O)[O-])=C(C)C6=[N+]5[Fe-2]3(N3C(=C6)C(C)=C([C@@H](O)CC/C=C(\C)CC/C=C(\C)CCC=C(C)C)C3=C2)N14
- Acceptor (MNXM8975; keggC:C00028)
- H2O (WATER; mnx:WATER), H2O, charge 0, SMILES [H]O[H]
EC numbers: 1.17.99.9 (heme a synthase)

The same reaction in each source database:
- KEGG R07412 (ferroheme o:acceptor C-81-oxidoreductase (heme a-forming)): Heme O + H2O + 2 Acceptor <=> Heme A + 2 Reduced acceptor
